Regulon: MerR regulon
Species: Hyphomonas neptunium ATCC 15444
Database: RegPrecise 3
Biological process: Mercury resistance
Effector: Mercury ion, (Hg2+)
Regulator family: MerR
Regulator locus tag: HNE_1380
Regulog: MerR - Rhodobacterales
Regulator type: Transcription factor
Regulation mode: activator
Size: 1 genes in 1 operons
Method: comparative genomics reconstruction; positions are relative to the first gene's start codon

Regulated operons:
Operon grxC
  Site: ATTCCGTACTATGGTACGGAAC at -73 (score 6.3)
  grxC (HNE_1381): Glutaredoxin
